A compound

Properties:
- Formula: C27H40O4
- Exact mass: 428.2927
- Mol weight: 428.60

The compound described above: Hydroxyprogesterone caproate
KEGG compound C08148
Also called: Primolut depot; 17alpha-Caproyloxypregn-4-ene-3,20-dione

Comment:
- Same as: D00949

Cross-references:
- CAS: 630-56-8
- PubChem: 10348
- ChEBI: 5812
- NIKKAJI: J6.891H
